API5 (apoptosis inhibitor 5)
Signalling relations curated in SPIKE. Organism: Homo sapiens.

- Upstream: MIR224 inhibits (-) API5 [Wang 2008, PMID 18319255]
- Interacts with: PRKAB1 (Y2H) [PMID 17145710]